Reaction: L-Glutamate + dTDP-3-oxo-4,6-dideoxy-D-glucose <-> dTDP-3-amino-3,4,6-trideoxy-D-glucose + 2-Oxoglutarate (SABIO-RK)